A KEGG ortholog group

## Pathways
Sulfur metabolism (map00920)
ABC transporters (map02010)

## Modules
Sulfate-sulfur assimilation (M00616)

## Functional classification
KEGG Orthology (KO) > Brite Hierarchies > Protein families: signaling and cellular processes > Transporters
Enzymes > 7. Translocases > 7.3  Catalysing the translocation of inorganic anions and their chelates > 7.3.2  Linked to the hydrolysis of a nucleoside triphosphate > 7.3.2.3  ABC-type sulfate transporter
Transporters > ABC transporters, prokaryotic type > Mineral and organic ion transporters > Sulfate/thiosulfate transporter

This ortholog is sulfate/thiosulfate transport system ATP-binding protein.
KEGG ortholog K02045
Symbol: cysA
EC: 7.3.2.3

## Genes in model organisms
Escherichia coli K-12 MG1655: cysA
Mycobacterium tuberculosis H37Rv: cysA1
Pseudomonas aeruginosa PAO1: cysA
Synechocystis sp. PCC 6803: cysA

## Cross-references
COG: COG1118
GO: 0015419 0102025
TC: 3.A.1.6.1 3.A.1.6.3 3.A.1.6.7

## References
Sirko A et al. Sulfate and thiosulfate transport in Escherichia coli K-12: nucleotide sequence and expression of the cysTWAM gene cluster. J Bacteriol 172:3351-7 (1990) PMID:2188958
Hryniewicz MM and Kredich NM. The cysP promoter of Salmonella typhimurium: characterization of two binding sites for CysB protein, studies of in vivo transcription initiation, and demonstration of the anti-inducer effects of thiosulfate. J Bacteriol 173:5876-86 (1991) PMID:1909324
Green LS et al. A region of a cyanobacterial genome required for sulfate transport. Proc Natl Acad Sci U S A 86:1949-53 (1989) PMID:2538823
